MNXR115034: type III protein arginine methyltransferase

Reaction: S-adenosyl-L-homocysteine + H(+) + N(omega)-methyl-L-arginine residue = S-adenosyl-L-methionine + [cytochrome c]-L-arginine
Mass and charge balanced.
EC numbers: 2.1.1.321 (type III protein arginine methyltransferase)

The same reaction in each source database:
- MetaCyc 2.1.1.124-RXN: S-adenosyl-L-methionine + [cytochrome c]-L-arginine => [cytochrome c]-Nomega-methyl-arginine + S-adenosyl-L-homocysteine + H+
